Pathway: AMP biosynthesis via de novo pathway
Organism: Shigella flexneri

Class: Purine metabolism

Sub-pathway: AMP from IMP
Step 1 of 2: Adenylosuccinate synthetase, gene purA (SF4332), UniProt Q83P33, EC 6.3.4.4
  IMP + L-aspartate + GTP = N(6)-(1,2-dicarboxyethyl)-AMP + GDP + phosphate + 2 H(+) [RHEA:15753]
  Cofactors: Mg(2+)
  Location: Cytoplasm
  Function: Plays an important role in the de novo pathway of purine nucleotide biosynthesis. Catalyzes the first committed step in the biosynthesis of AMP from IMP.
  Evidence for the pathway: by sequence model
